polyvinyl alcohol degradation

Organisms with evidence: Alcaligenes faecalis KK314, Aromatoleum aromaticum EbN1, Brevundimonas vesicularis, Pseudomonas sp. strain VM15C, Sphingopyxis sp. 113P3
Source: MetaCyc

Reaction steps:
1. polyvinyl alcohol(n) + 2 oxidized c-type cytochrome => oxidized polyvinyl alcohol(n) + 2 reduced c-type cytochrome + 2 H+ (EC 1.1.2.6; RXN-11316)
   enzyme: polyvinyl alcohol dehydrogenase [Sphingopyxis sp. 113P3], encoded by pvaA (Q52551); located in periplasm (sensu Gram-negative Bacteria)
2. oxidized polyvinyl alcohol(n) + H2O => oxidized polyvinyl alcohol(n) + acetate (RXN-11317)
   enzyme: oxidized polyvinylalcohol hydrolase [Sphingopyxis sp. 113P3], encoded by oph (Q588Z2); inhibited by Hg2+, Zn2+, phenylmethanesulfonyl fluoride

Genes (2): pvaA, oph

Identifier: PWY-6464
Pathway class: Alcohol Degradation
Expected taxonomic range: Eukaryota; Bacteria
References: PMID 16804170, 18214469, 15817792, 18343342, 10746768, 16346065, 16346711, 16347841, 8782398, 820265

Summary:
Polyvinyl alcohol (PVA) is a water-soluble synthetic polymer that is used in paper and textile mills and in copolymers as a biodegradable segment. PVA is the only xenobiotic carbon-chain polymer that is known to be biodegradable at high molecular weights [PMID 16804170]. The pathway for its degradation has been studied in several organisms, including Brevundimonas vesicularis [PMID 820265], Alcaligenes faecalis KK314 [Matsumura99], Pseudomonas sp. strain VM15C [PMID 16347841, 10746768] and Sphingopyxis sp. 113P3 [PMID 15817792].

The major route of polyvinyl alcohol degradation involves its importation into the periplasm, where it is oxidized by polyvinyl alcohol dehydrogenase (cytochrome) to oxidized polyvinyl alcohol, which is then hydrolyzed by oxidized polyvinylalcohol hydrolase, releasing acetate monomers. A PVA oxidase enzyme has also been reported n earlier works [PMID 16346065, 16346711]. However, it is not clear whether this enzyme actually exists.

PVA dehydrogenase enzymes have been purified from several organisms including Sphingopyxis sp. 113P3, and all appear to be quinohaemoprotein that contain pyrroloquinoline quinone [Hatanaka95]. The enzymes show a somewhat broad substrate specificity with 1, 3-diols, although PVA is the most favorable substrate.

The genes encoding these enzymes have been cloned from several organisms [PMID 16804170, 8782398, 10746768, 15817792]. In addition, the gene encoding the native cytochrome c from Sphingopyxis sp. 113P3 has been cloned and expressed in Escherichia coli. The recombinant cytochrome c was fully reduced by PVA when coupled with a catalytic amount of the recombinant PVA dehydrogenase, suggesting that the cytochrome c is the physiological primary electron acceptor for the enzyme and that PVA dehydrogenation is linked with the respiratory chain in Sphingopyxis sp. 113P3 [PMID 18343342].

In Sphingopyxis sp. 113P3 the genes encoding oxidized polyvinylalcohol hydrolase (oph), polyvinyl alcohol dehydrogenase (cytochrome) (pvaA) and cytochrome c (cytC) are located in a single operon on a megaplasmid. The operon is constitutively expressed, although expression is enhanced by PVA [PMID 18214469].
